Target: CDC45+GINS1+GINS2+GINS3+GINS4+MCM10+MCM2+MCM3+MCM4+MCM5+MCM6+MCM7+POLA1+POLA2+POLE+POLE2+POLE3+POLE4+PRIM1+PRIM2+WDHD1
Organism: Homo sapiens
Identifier: complex of O75419_O75717_P09884_P25205_P33991_P33992_P33993_P49642_P49643_P49736_P56282_Q07864_Q14181_Q14566_Q14691_Q7L590_Q9BRT9_Q9BRX5_Q9NR33_Q9NRF9_Q9Y248

Regulation collected from pathway and interaction resources:
1. Signalling regulators without a cited paper, each activates CDC45+GINS1+GINS2+GINS3+GINS4+MCM10+MCM2+MCM3+MCM4+MCM5+MCM6+MCM7+POLA1+POLA2+POLE+POLE2+POLE3+POLE4+PRIM1+PRIM2+WDHD1: RPA1+RPA2+RPA3 [KEGG-MEDICUS]

Intercellular roles and location: intracellular